# EPCAM
Type: protein
Organism: Homo sapiens
Identifier: P16422
Protein name: Epithelial cell adhesion molecule

Curated causal relations that act on it:
CBP/p300 (complex: EP300, CREBBP) increases the expression of EPCAM by transcriptional regulation (indirect).
  Evidence (PMID 11505407; Homo sapiens): The current results provide the first insights into the regulation of EpCAM expression, which is regulated negatively by TNFalpha and TPA through the activation of NF-kappaB. The repression may rely on the competition of NF-kappaB for p300/CBP histone acetyl transferase activity, because the overexpression of p300 reverts TNFalpha effects.

NfKb-p65/p50 (complex: NFKB1, RELA) represses the expression of EPCAM by transcriptional regulation (indirect).
  Evidence (PMID 11505407; Homo sapiens): The current results provide the first insights into the regulation of EpCAM expression, which is regulated negatively by TNFalpha and TPA through the activation of NF-kappaB. The repression may rely on the competition of NF-kappaB for p300/CBP histone acetyl transferase activity, because the overexpression of p300 reverts TNFalpha effects.

ZEB1 (Zinc finger E-box-binding homeobox 1) represses the expression of EPCAM by transcriptional regulation (indirect).
  Evidence (PMID 23667256; Homo sapiens, breast cancer cell, pancreatic cancer cell): We found a similar ZEB1-dependent repression of EPCAM expression in human pancreatic and breast cancer cell lines, mediated through direct binding of ZEB1 to the EPCAM promoter.